Candidate Homo sapiens genes, from OCR of the figure and alias matching: CXCL12, LEPR, TPO, STAT3, TYK2, JAK3, CLPS, JAK1, JAK2, GMPS, STAT1
Candidate Mus musculus genes, from OCR of the figure and alias matching: Cxcl12, Lepr, Tpo, Stat3, Tyk2, Jak3, Clps, Jak1, Jak2, Gmps, Stat1

Caption: Illustration of bone marrow niche, normal and leukemic hematopoiesis. (A) Schematic representation of the bone marrow (BM) niche summarizing key cell types and functional features. HSCs reside in the proximity of BM vessels (arterioles or sinusoids). Mesenchymal stem cell (MSC) populations include, among others, NG2 +, LEPR + and CAR cells and promote HSCs maintenance by releasing important factors (i.e., CXCL12, SCF). Endothelial cells (ECs) (arteriolar endothelial cells (AECs), surrounding the arterioles and sinusoidal endothelial cells (SECs), surrounding the sinusoids) also release important factors for HCSs maintenance. Sympathetic nerve fibers regulate HSCs migration through the sinusoids. MSC subpopulations, ECs, non-myelinating Schwann cells (NMSCs) and HSC progeny (i.e., megakaryocytes) contribute to the regulation of HSC homeostasis or regenerative hematopoiesis. Megakaryocytes produce CXCL4 to regulate HSCs. (B) Schematic representation of normal hematopoiesis. HSCs reside at the top of the hierarchy. Differentiation is considered today more of a continuum, than a step-by-step procedure, represented by the dashed arrow on the left. The HSC pool is heterogeneous in terms of self-renewal and differentiation properties. Self-renewal of HSCs is denoted by an arrow around the cells (solid arrow represents strong and dashed arrow weaker self-renewal potential). Hematopoietic Stem and Progenitor cells (HSPCs) pool contains long-term self-renewing HSCs (LT-HSCs), short-term self-renewing HSCs (ST-HSCs) and non-self-renewing multipotent progenitors (MPPs). Throughout differentiation, HSCs might first lose self-renewal capacity and then lineage potential as they commit to evolving to a mature functional cell of a specific lineage. MPPs, might have unilineage, bi- or trilineage potential. MPPs advance to oligopotent progenitors (OPPs), including the lymphoid-primed multipotent progenitors (LMPPs), the common lymphoid progenitors (CLPs) and the common myeloid progenitors (CMPs). The myeloid and lymphoid compartments remain associated in the hierarchy via the lymphoid-primed multipotent progenitors (LMPP). CMPs give rise to megakaryocyte/erythrocyte progenitors (MEPs) and granulocyte/macrophage progenitors (GMPs). LMPPs give rise to give GMPs and CLPs. The OPPs through the lineage-restricted progenitors give rise to the mature effector cells (B-cells, T-cells and NK-cells, dendritic cells, granulocytes, macrophages, platelets, and erythrocytes). (C) Schematic representation of leukemic hematopoiesis. Aging, mutations, disease, inflammation, niche dysfunction/alterations and clonal hematopoiesis can lead to the generation of a leukemic stem cell (LSC). LSC can differentiate into the hematopoietic lineage carrying the mutation/s or remain as immature progenitor cells, called blast cells. Not all intermediate cell stages are depicted and cells are not in scale. Main differentiation points where the JAK-STAT pathway, JAKs and STATs exert their roles are shown.
Paper: JAK-STAT in Early Hematopoiesis and Leukemia. Eirini Sofia Fasouli, et al. Front Cell Dev Biol. 2021;9:669363. PMC8160090, F1
Pathway figure: JAK-STAT in Early Hematopoiesis and Leukemia
